Coenzyme A biosynthesis in Glaesserella parasuis serovar 5 (strain SH0165) (Haemophilus parasuis)

Class: Cofactor biosynthesis

Sub-pathway: CoA from (R)-pantothenate
Step 4 of 5: Phosphopantetheine adenylyltransferase, gene coaD (HAPS_1412), UniProt B8F6N2, EC 2.7.7.3
  (R)-4'-phosphopantetheine + ATP + H(+) = 3'-dephospho-CoA + diphosphate [RHEA:19801]
  Cofactors: Mg(2+)
  Location: Cytoplasm
  Function: Reversibly transfers an adenylyl group from ATP to 4'-phosphopantetheine, yielding dephospho-CoA (dPCoA) and pyrophosphate.
  Evidence for the pathway: by sequence model
